NUP155 (Homo sapiens): relations recorded in Comparative Toxicogenomics Database
Gene-to-gene relations here were derived automatically, often by joining two papers through a shared chemical. They need not mean that one gene acts on the other.

NUP155 has its expression controlled by FGF2 [PMID 37664457]; INS [PMID 28628672].
NUP155 has its state changed by AQP7 [PMID 11972053, 32406909]; AQP9 [PMID 11972053, 19341753, 32406909]; AS3MT [PMID 28537708, 32406909]; CTSL [PMID 23968587, 32406909]; GSTO1 [PMID 16930657, 32406909]; OGA; PNP [PMID 12928150, 19248796, 32406909]; SLCO1B1 [PMID 16479312, 32406909].
NUP155 is affected by (-)-demecolcine [PMID 23649840]; 1-chloro-2,4-dinitrobenzene; 17beta-estradiol [PMID 20823114, 31614463]; 2-palmitoylglycerol [PMID 37199045]; 3-isobutyl-1-methyl-7H-xanthine [PMID 28628672]; 4,4'-sulfonyldiphenol [PMID 28628672]; Aflatoxin B2 alpha [PMID 30157460]; Enterolactone [PMID 19167446]; FR900359 [PMID 37730182]; Lactic Acid [PMID 30851411]; Resveratrol [PMID 19167446, 23557933]; all-trans-retinoic acid [PMID 33167477]; aristolochic acid A [PMID 33212167]; arsenite(3-) [PMID 32406909]; benzo[a]pyrene [PMID 27901495]; benzo[a]pyrene diol epoxide I [PMID 20382639]; bisphenol A [PMID 28628672, 37567409]; bucladesine [PMID 20823114]; cadmium atom [PMID 35301059]; calcitriol [PMID 21592394]; cobalt dichloride [PMID 19320972]; coumarin [PMID 35688186]; coumestrol [PMID 19167446]; cyclosporin A [PMID 25562108]; dexamethasone [PMID 28628672].
NUP155 is affected by diethylstilbestrol [PMID 36621641]; doxorubicin [PMID 29803840]; enzyme inhibitor [PMID 23301498]; indometacin [PMID 28628672]; ivermectin [PMID 32959892]; medroxyprogesterone acetate [PMID 20823114]; ribonucleotide; sodium arsenite [PMID 28589171]; testosterone [PMID 21592394]; tetrahydropalmatine [PMID 20109541]; urethane [PMID 28818685]; valproic acid [PMID 23179753, 25979313, 27188386].
NUP155 is in a complex with G3BP1.